MNXR118528: quercetin 3-O-glactosyltransferase

Reaction: UDP + quercetin 3-O-beta-D-galactopyranoside = UDP-alpha-D-galactose + quercetin
Mass and charge balanced.
Compounds:
- UDP (MNXM1102128; chebi:58223), C9H11N2O12P2, charge -3, SMILES O=C1C=CN([C@@H]2O[C@H](COP(=O)([O-])OP(=O)([O-])[O-])[C@@H](O)[C@H]2O)C(=O)N1
- quercetin 3-O-beta-D-galactopyranoside (MNXM726343; chebi:67486), C21H20O12, charge 0, SMILES O=C1C(O[C@@H]2O[C@H](CO)[C@H](O)[C@H](O)[C@H]2O)=C(C2=CC=C(O)C(O)=C2)OC2=C1C(O)=CC(O)=C2
- UDP-alpha-D-galactose (MNXM1104754; chebi:66914), C15H22N2O17P2, charge -2, SMILES O=C1C=CN([C@@H]2O[C@H](COP(=O)([O-])OP(=O)([O-])O[C@H]3O[C@H](CO)[C@H](O)[C@H](O)[C@H]3O)[C@@H](O)[C@H]2O)C(=O)N1
- quercetin (MNXM620; chebi:57694), C15H9O7, charge -1, SMILES O=C1C(O)=C(C2=CC(O)=C(O)C=C2)OC2=C1C(O)=CC([O-])=C2
EC numbers: 2.4.1.234 (kaempferol 3-O-galactosyltransferase)

The same reaction in each source database:
- MetaCyc RXN-14109 (quercetin 3-O-glactosyltransferase): UDP-alpha-D-galactose + quercetin => quercetin 3-O-beta-D-galactoside + UDP + H+
- SABIO-RK 14204: UDP-D-galactose + Quercetin = UDP + Quercetin 3-O-beta-D-galactoside
- ModelSEED rxn45587 (quercetin 3-O-glactosyltransferase): Quercetin + UDP-D-galactopyranose = UDP + Hyperin
